Organism: Escherichia coli (strain K12)
Category: Metabolic

Description:
also known as the TCA cycle (tricarboxylic acid cycle) or the Krebs cycle – is a series of chemical reactions used by all aerobic organisms to release stored energy through the oxidation of acetyl-CoA derived from carbohydrates, fats, and proteins.

Compounds and other labels in the diagram:
Fumaric acid; Malate ; Malic acid; Succinic acid

Pathway: TCA Cycle 111 (PW124450)